A KEGG ortholog group

[Functional classification]
KEGG Orthology (KO) > Brite Hierarchies > Protein families: genetic information processing > Membrane trafficking
Membrane trafficking > Endocytosis > Clathrin-mediated endocytosis > Others

Name of this ortholog: serine incorporator 4
KEGG ortholog K24177
Symbol: SERINC4

[Genes in model organisms]
Homo sapiens (human): SERINC4
Mus musculus (house mouse): Serinc4
Rattus norvegicus (rat): Serinc4
Danio rerio (zebrafish): serinc4

[Cross-references]
TC: 9.A.29.3

[References]
Inuzuka M et al. Serinc, an activity-regulated protein family, incorporates serine into membrane lipid synthesis. J Biol Chem 280:35776-83 (2005) doi:10.1074/jbc.M505712200
